A compound

Properties:
Formula: C23H34NO5P
Exact mass: 435.2175
Mol weight: 435.49

Classification:
Prodrugs [br08324.html]

The compound described above: Fosinoprilat
KEGG compound C21542

Comment:
Same as: D03772

Cross-references:
CAS: 95399-71-6
PubChem: 336445180
PDB-CCD: KS8[PDBj]
